RNFT1 (Homo sapiens): relations recorded in Comparative Toxicogenomics Database
Gene-to-gene relations here were derived automatically, often by joining two papers through a shared chemical. They need not mean that one gene acts on the other.

RNFT1 has its expression controlled by NOG [PMID 27188386].
RNFT1 is affected by (-)-epigallocatechin 3-gallate [PMID 22079256]; 17beta-estradiol [PMID 23019147]; 2,3,7,8-tetrachlorodibenzodioxine [PMID 17101203, 33387578]; Gold [PMID 25523186]; acrylamide [PMID 32763439]; aristolochic acid A [PMID 33212167]; atrazine [PMID 22378314]; benzo[a]pyrene [PMID 26238291]; calcitriol [PMID 16002434]; carbamazepine [PMID 25979313]; dicrotophos [PMID 28302478]; dioxygen [PMID 24236059]; dorsomorphin [PMID 27188386]; doxorubicin [PMID 29803840]; levonorgestrel [PMID 19074003]; mercury dibromide [PMID 26272509, 27188386]; methyl methanesulfonate [PMID 23649840]; ozone [PMID 35430440]; phenylmercury acetate [PMID 26272509, 27188386]; potassium chromate [PMID 22079256]; quercetin [PMID 21632981]; quinolin-8-ol [PMID 21632981]; sunitinib [PMID 31533062]; testosterone undecanoate [PMID 19074003]; trichostatin A [PMID 24935251].
RNFT1 is affected by valproic acid [PMID 23179753, 24935251, 25979313, 26272509, 27188386, 28001369 and 1 more].